Arrestin-3 is essential for the activation of Fyn by the luteinizing hormone receptor (LHR) in MA-10 cells
Arrestin-3 is essential for the activation of Fyn by the luteinizing hormone receptor (LHR) in MA-10 cells. Colette Galet, et al. Cell Signal. ;20(10):1822-1829. PMC2610675, F6

Human CG binds to the LHR and activates the Gs and Gq/11, families of G proteins leading to an increase in cAMP, inositol phosphates (InsP) and diacylgylcerol (DAG) as shown. The hCG-engaged LHR also activates the Gi/o family but the functional consequence of this activation is not known. Cyclic AMP, acting through PKA, activates Ras and the ERK1/2 cascade by mechanisms that remain to be investigated (dashed line #1). This pathway has been previously documented by the finding that overexpression of a cAMP phosphodiesterase (PDE), a PKA inhibitor (PKI) or a dominant-negative Ras (DN-Ras) inhibit the hCG-induced ERK1/2 response [, , ]. In addition, PKA-selective analogs of cAMP activate Ras and stimulate ERK1/2 phosphorylation whereas cAMP analogs that are selective for cAMP-dependent guanine nucleotide exchange factors do not [].The binding of hCG to the LHR also results in the formation of an LHR/arrestin-3 complex [] and this complex is required for Fyn activation as shown herein. The co-culture experiments suggest that the involvement of Fyn as a mediator of ERK1/2 phosphorylation involves activation of the proteolysis of the precursor form of an EGF-like growth factor (Pro-“EGF-like”) leading to the release of soluble, diffusible forms of this factor (EGF-like). This “EGF-like growth factor” stimulates the EGFR in an autocrine fashion leading to the activation of Ras by the classical pathway involving Shc, Grb2 and Sos. This pathway was documented by the ability of an arrestin-3 siRNA, Dn-Fyn, an EGFR-siRNA, DNShc and DN-Ras to inhibit the hCG-induced ERK1/2 response [this paper and refs. , , , ].Fyn could also directly phosphorylate Shc as shown by dashed arrow #2 and Arr3 could also more directly participate in the activation of the Raf-MEK-ERK cascade by forming scaffolds as shown by dashed arrow # 3 (see ).

Text mining of the figure suggests these Homo sapiens genes: GRB2, ARR3, FYN, EGFR
